avenacin A-1 biosynthesis (MetaCyc pathway; reactions matched in BKMS-react)

1. (3S)-2,3-epoxy-2,3-dihydrosqualene = beta-amyrin
   enzyme: germanicol synthase (EC 5.4.99.34) [Arabidopsis thaliana LUP1]; beta-amyrin synthase (EC 5.4.99.39) [Arabidopsis thaliana LUP1, LUP2, BAS]; alpha-amyrin synthase (EC 5.4.99.40) [Arabidopsis thaliana LUP2]; lupeol synthase (EC 5.4.99.41) [Arabidopsis thaliana LUP1, LUP2]
   note: natural substrates
   ids: KEGG R06469; MetaCyc RXN-7570; BRENDA BR48944
2. beta-amyrin + reduced [NADPH-hemoprotein reductase] + dioxygen = 12,13beta-epoxy-beta-amyrin + oxidized [NADPH-hemoprotein reductase] + H2O
   enzyme:  (EC 1.14.14)
   note: natural substrates, generic, protein
   ids: MetaCyc RXN-15383
3. 12,13beta-epoxy-beta-amyrin + reduced [NADPH-hemoprotein reductase] + dioxygen = 12,13beta-epoxy-16beta-hydroxy-beta-amyrin + oxidized [NADPH-hemoprotein reductase] + H2O
   enzyme:  (EC 1.14.14)
   note: natural substrates, generic, protein
   ids: MetaCyc RXN-15384
4. beta-amyrin + reduced [NADPH-hemoprotein reductase] + dioxygen = maniladiol + oxidized [NADPH-hemoprotein reductase] + H2O
   enzyme: beta-amyrin 16beta-monooxygenase (EC 1.14.14.63)
   note: natural substrates, generic, protein
   ids: MetaCyc RXN-15385
5. maniladiol + reduced [NADPH-hemoprotein reductase] + dioxygen = 12,13beta-epoxy-16beta-hydroxy-beta-amyrin + oxidized [NADPH-hemoprotein reductase] + H2O
   enzyme:  (EC 1.14.14)
   note: natural substrates, generic, protein
   ids: MetaCyc RXN-15386
6. des-acyl avenacin A + N-methylanthraniloyl-beta-D-glucopyranose = avenacin A-1 + D-glucopyranose
   enzyme:  (EC 2.3.1)
   note: natural substrates, generic
   ids: MetaCyc RXN-15388
7. UDP-alpha-D-glucose + monodeglucosyl des-acyl avenacin A = des-acyl avenacin A + UDP + H+
   enzyme:  (EC 2.4.1)
   note: natural substrates, generic
   ids: MetaCyc RXN-15391
8. 12,13beta-epoxy-16beta-hydroxy-beta-amyrin = monodeglucosyl des-acyl avenacin A
   enzyme: no enzyme assigned
   note: natural substrates, generic
   ids: MetaCyc RXN-15392
Gene names in square brackets are Swiss-Prot proteins with that EC number.